conserved hypothetical protein (PA0404); also called yqgF

Organism: Pseudomonas aeruginosa PAO1
Location: Cytoplasmic
General function: nucleobase-containing compound metabolic process, cellular response to DNA damage stimulus, DNA repair, DNA recombination
Specific function: hydrolase activity, acting on ester bonds, nucleic acid binding